enabled by CPX-637 Scer
Organism: Saccharomyces cerevisiae S288C
Type: Gene Ontology causal activity model

Activities:
1. activity of CPX-637 [PMID 36284099]
   occurs in: nucleus [PMID 36284099]
Other statements:
- CPX-637
- molecular_function
- nucleus

Gene products: CPX-637